CASP7 (Homo sapiens): relations recorded in Comparative Toxicogenomics Database
Pathway Commons computed the links between genes from records about chemicals. Many just mean that two genes share a chemical or a treatment in the cited papers.

CASP7 has its expression controlled by CDKN1A [PMID 18483502]; CTNNB1 [PMID 29974605]; CYP1B1 [PMID 24239969]; EGF [PMID 24758408]; EOMES [PMID 27539959]; ESR2 [PMID 19059307, 20404318]; HSPA5 [PMID 19017364]; INS [PMID 28628672]; TNF [PMID 30096344]; TNFRSF10B [PMID 29800641]; VDAC1 [PMID 30136359].
CASP7 has its state changed by ABCB1 [PMID 14688022, 15112361, 15861398, 16024631, 17653088, 18787224 and 2 more]; ABCC1 [PMID 12018890, 12480548, 12485947, 12504668, 15498506, 15561710 and 9 more]; ABCC10 [PMID 14749477, 15753396, 19841739, 27664577]; ABCC11 [PMID 18483502, 20718756, 24967384]; ABCC2 [PMID 10222263, 15864128, 18483502, 24967384, 29681089, 31348918 and 1 more]; ABCC4 [PMID 18483502, 21483698, 24967384]; ABCG2 [PMID 16024631, 17032904, 17653088, 18483502, 18829547, 19232821 and 7 more]; AGT [PMID 10222263, 29084084]; AKR1B1 [PMID 16024631, 17653088, 26208482, 37257577]; AKR1C3 [PMID 21910479, 34077701]; AKR7A2 [PMID 21910479, 22001351, 24515801, 34077701]; ALB [PMID 11961005, 34077701]; ALDH1A1 [PMID 16166294, 27793605]; ALDH1A2 [PMID 10862743, 12547725, 16166285, 16166294, 16368932, 16818722 and 4 more]; ALDH1A3 [PMID 16166294, 16207763, 16836633, 17473173, 17526768, 18831967 and 1 more]; ALOX5 [PMID 10698703, 34077701]; AOC3 [PMID 16081681, 34077701]; APP [PMID 12192006, 24276282, 34077701]; AQP7 [PMID 11972053, 22387748]; AQP9 [PMID 11972053, 12480548, 15336539, 16968895, 19100828, 19341753 and 5 more]; ARID5B [PMID 18483502, 24712521, 24967384]; AS3MT [PMID 22387748, 28537708]; ATM [PMID 21184746]; ATP7A [PMID 29058724, 34077701]; ATP7B [PMID 24368744, 24515801].
CASP7 has its state changed by BAX [PMID 21983885]; BCL2 [PMID 15449323, 17301063, 30576621]; BDNF [PMID 10222263, 17172126]; BECN1 [PMID 21184746]; BGN [PMID 24515801, 35234341]; BMI1 [PMID 21445297, 24515801]; BRCA2 [PMID 20435105]; CALM1 [PMID 16935404]; CASP3; CASP9 [PMID 9922454, 11701129, 11752425, 12824163, 16916640]; CAT [PMID 7491977, 9825118, 11297530, 11641398, 18930813, 19231354 and 7 more]; CAV1 [PMID 10222263, 18296501]; CD28 [PMID 10222263, 14607919]; CDKN1A [PMID 18483502, 21616090]; CPD [PMID 10222263, 21688280]; CPS1 [PMID 10222263, 14718356]; CRABP2 [PMID 16166294]; CSF1 [PMID 8193360, 10222263]; CSF1R [PMID 7884313, 10222263]; CSF2 [PMID 8193360, 10222263, 34077701, 37871686]; CSF3 [PMID 12480548, 19695276, 20408844, 22940758]; CTSL [PMID 22387748, 23968587]; CXCL8 [PMID 24515801, 28238931]; CYP1A1 [PMID 15720144, 21983885, 24515801, 25061110, 34077701, 35395335]; CYP1A2 [PMID 24515801, 25061110, 31102647, 33253783, 33930484, 34077701].
CASP7 has its state changed by CYP1B1 [PMID 15486995, 15720144, 15958554, 19666078, 21983885]; CYP26A1 [PMID 16166294, 18059332]; CYP26B1 [PMID 16166294, 29379198]; CYP2A6 [PMID 11376561, 18212800, 26544897]; CYP2C19 [PMID 24515801, 31102647]; CYP2C9 [PMID 25061110, 34077701]; CYP2D6 [PMID 19064679, 21402134, 24515801, 25061110, 31102647, 34077701]; CYP2E1 [PMID 10222263, 10573527, 15051535, 18845238, 19064679, 24515801 and 2 more]; CYP3A4 [PMID 19064679, 21402134, 24515801, 25061110, 25451576, 27485346 and 2 more]; CYP3A5 [PMID 19064679, 21402134, 24515801, 26302866]; CYP4A11 [PMID 25061110, 34077701]; DCXR [PMID 28595002, 34077701]; DDAH2 [PMID 10222263, 32135237]; DEK [PMID 24515801, 28558019]; EDN1 [PMID 10222263, 11187978]; EPO [PMID 22013135, 24515801]; ESR1 [PMID 10222263, 18296501, 31689473, 37300854]; ESRRA [PMID 24967384]; F2 [PMID 8408661, 10222263, 22244921]; FADD [PMID 12482751]; GCLC [PMID 11673643, 12504668, 16599007, 17724089, 18556457, 21728338 and 3 more]; GCLM [PMID 10222263, 12975258, 17724089, 24515801, 32715377]; GNAQ [PMID 22733540]; GPX1 [PMID 8824885, 34077701]; GSK3B [PMID 24515801, 25246272].
CASP7 has its state changed by GSS [PMID 18487201, 24515801]; GSTA1 [PMID 16890185, 24515801]; GSTM1 [PMID 21925487, 24515801, 25420021]; GSTO1 [PMID 16930657, 22387748]; HCAR2 [PMID 16166294, 16386710]; HCAR3 [PMID 16166294, 16386710]; HGF [PMID 31313457]; HLA-DRB1 [PMID 10222263, 17075829]; HMOX1 [PMID 10222263, 15602829, 16166294, 20888885, 21660147, 24515801]; HRAS [PMID 14971653, 17301063]; HSPA5 [PMID 16204082]; HTN3 [PMID 18975018, 34077701]; IAPP [PMID 23793354, 34077701]; IFNA1 [PMID 16568373, 26544897]; IFNA13 [PMID 16568373, 26544897]; IFNG [PMID 10205001, 10222263, 11161985, 11520904, 11529938, 11907163 and 15 more]; IGF1 [PMID 22843358, 34077701]; IL13 [PMID 24518246, 34077701]; IL1A [PMID 10222263, 16968468]; IL1B [PMID 7519435, 8903404, 8982730, 9312173, 9576743, 9698594 and 25 more]; IL4 [PMID 10222263, 12115740]; IL5 [PMID 10222263, 18206661]; INS [PMID 10222263, 16373398, 22031853, 23504962, 24515801, 26739624 and 2 more]; KEAP1 [PMID 21972102, 24515801]; KLF4 [PMID 21833590, 24515801].
CASP7 has its state changed by KNG1 [PMID 10222263, 10535458, 12672649]; LEP [PMID 9312173, 10222263]; MPO [PMID 1666626, 19064679, 24515801, 31288001]; MT1A [PMID 22995156, 37300854]; MT2A [PMID 20303360, 21328412, 37300854]; MTHFR [PMID 18483502, 24241962, 24967384]; MUC1 [PMID 20404319, 30041514]; MYC [PMID 12226097, 24515801]; NFE2L2 [PMID 11287661, 19608619, 20124447, 22546375, 24211276, 24515801 and 3 more]; NNMT [PMID 24515801, 31909875]; NOS1 [PMID 10206825, 10222263, 10956627, 17098364, 25766886]; NOS2 [PMID 8975779, 9288130, 9706149, 9743513, 10188978, 10222263 and 60 more]; NOS3 [PMID 10222263, 10956627, 11740345, 12677255, 15207323, 15956360 and 12 more]; NOX5 [PMID 10222263, 18556569]; NQO1 [PMID 9343371, 10222263, 15044633, 17490654, 19608619, 21034357 and 2 more]; NR4A1; OTUB1 [PMID 24515801, 35234341]; PARK7 [PMID 18331584, 24515801]; PDGFRB [PMID 24515801, 29857117]; PIK3CA [PMID 10222263, 25601987]; PNP [PMID 12928150, 19248796, 22387748]; PON1 [PMID 20079818, 24515801]; PON3 [PMID 20079818, 24515801]; POR [PMID 20561902, 21215309, 25061110, 27558805, 29058724, 34077701]; PPARG [PMID 10222263, 16166294, 16527820].
CASP7 has its state changed by PRDX1 [PMID 34077701]; PRKAA1 [PMID 10222263, 20580385]; PRKCD [PMID 25523949, 34077701]; PRL [PMID 10222263, 21688280]; PRNP [PMID 17112476, 34077701]; PTEN [PMID 17684018]; PTGDS [PMID 16166294, 16386710]; PTGS1 [PMID 16166294, 16386710]; PTGS2 [PMID 10222263, 21300668]; PTMA [PMID 19442654, 24515801]; RDH10 [PMID 16166294, 16982809]; RFK [PMID 21308351, 24515801]; SDR16C5 [PMID 16166294, 27793605]; SIRT6 [PMID 34077701, 36356655]; SLC11A2 [PMID 12388109, 22562489, 28904291, 37300854]; SLC19A1 [PMID 18483502, 24967384, 25078587]; SLC19A3 [PMID 21906609, 26528626]; SLC22A1 [PMID 14688022, 18787224, 21906609, 24947867, 25106415, 27050144]; SLC22A2 [PMID 19740083, 21906609, 24001450, 32305507]; SLC22A3 [PMID 21697722, 21906609, 23562376]; SLC22A4 [PMID 16024631, 17653088, 26208482, 37453608]; SLC22A5 [PMID 16024631, 17653088, 26208482, 37453608]; SLC22A6 [PMID 16098483, 18483502, 24967384, 27377006, 28890383]; SLC22A7 [PMID 12065749, 15901346, 18483502, 24967384]; SLC22A8 [PMID 16098483, 18483502, 24967384, 27377006, 28890383, 35019195].
CASP7 has its state changed by SLC23A1 [PMID 17301063, 20519558]; SLC23A2 [PMID 17301063]; SLC29A4 [PMID 16024631, 17653088, 26208482, 37453608]; SLC2A1 [PMID 12480548, 17064664, 19695276, 20408844]; SLC31A1 [PMID 18483502, 21216935, 25594011]; SLC39A14 [PMID 28904291, 37300854]; SLC39A2 [PMID 18385089, 24515801]; SLC39A8 [PMID 22345571, 26102734, 34822840, 37300854]; SLC45A4 [PMID 29058724, 34077701]; SLC46A1 [PMID 18483502, 21879757, 24967384]; SLC47A1 [PMID 19172157, 21906609, 22419765, 24001450, 27871888, 37300854]; SLC47A2 [PMID 21906609, 22419765, 24001450, 27871888, 37300854]; SLC7A11 [PMID 24515801, 35234341]; SLC7A7 [PMID 10222263, 11544277]; SLC8A1 [PMID 10329968, 24068677]; SLC9A1 [PMID 16024631, 17653088, 26208482]; SLCO1A2 [PMID 14688022, 16702441, 18483502, 18787224, 24947867, 24967384 and 1 more]; SLCO1B1 [PMID 14688022, 16479312, 18483502, 18787224, 22387748, 23564645 and 6 more]; SLCO1B3 [PMID 14688022, 17369605, 18787224, 24947867, 25456266, 26134461 and 2 more]; SLCO2A1 [PMID 14688022, 18787224, 24947867, 27050144]; SLCO2B1 [PMID 14688022, 18787224, 24947867, 27050144]; SLCO5A1 [PMID 14688022, 18787224, 24947867, 27050144]; SNCA [PMID 24515801, 27026137, 27424009, 34077701]; SOD1 [PMID 8824885, 10222263, 12489993, 34077701]; SOD2 [PMID 10222263, 10464329, 11297530, 11929863, 12538496, 15130278 and 11 more].
CASP7 has its state changed by SRC [PMID 10222263, 18296501]; TGFB1 [PMID 11260395, 14732287, 24515801, 34769192]; TNF [PMID 7534305, 9374527, 9535218, 10222263, 10802230, 12723939 and 18 more]; TNFSF10 [PMID 11750847, 15572759, 17909059, 19939880, 26544897]; TP53 [PMID 12967322, 19146838, 21616090, 21983885, 24515801]; TRPM7 [PMID 32080757, 37300854]; TRPV5 [PMID 23968883, 37300854]; TRPV6 [PMID 21146870, 23968883, 37300854]; TYR [PMID 20685355, 24515801]; VEGFA [PMID 31162603, 34077701]; WRN [PMID 19064679]; XDH [PMID 10222263, 20888885]; ZFAND2A [PMID 31540997].
CASP7 is affected by (+)-catechin [PMID 20347921, 23706674]; (-)-cotinine [PMID 22687995]; (-)-gambogic acid [PMID 25824409]; (R)-adrenaline [PMID 1389726, 11164953, 34601065]; (R)-noradrenaline [PMID 17136323]; (R,R,R)-alpha-tocopherol [PMID 23042730, 29129777]; (S)-naringenin [PMID 27838343]; (aminomethyl)phosphonic acid [PMID 26006246]; 1,2,5,6,9,10-hexabromocyclododecane [PMID 22485137]; 1,4-benzoquinone [PMID 22960397]; 1-[4-(1,3-benzodioxol-5-ylmethyl)-1-piperazinyl]-2-(4-chlorophenoxy)ethanone [PMID 22700542]; 17beta-estradiol [PMID 14699072, 20404318, 23373633, 24758408, 26470790, 31614463]; 1H-imidazole [PMID 17196553]; 2,2',4,4'-Tetrabromodiphenyl ether [PMID 27589474]; 2,3,7,8-tetrachlorodibenzodioxine [PMID 20299546]; 2-(2-amino-3-methoxyphenyl)chromen-4-one [PMID 14688022]; 2-methoxy-17beta-estradiol [PMID 23967052]; 3,3',5,5'-tetrabromobisphenol A [PMID 22485137]; 3-chloropropane-1,2-diol [PMID 27732882]; 3-isobutyl-1-methyl-7H-xanthine [PMID 28628672]; 3-methyl-3H-imidazo[4,5-f]quinolin-2-amine [PMID 35985368]; 3-methyladenine [PMID 20371669, 25078063]; 4,4'-sulfonyldiphenol [PMID 34186270]; 4-hydroxy-TEMPO [PMID 20371263, 26177467]; 4-hydroxyphenyl retinamide [PMID 16675469, 20022965].
CASP7 is affected by 4-phenylbutyric acid [PMID 24865413, 25870318]; 5-aza-2'-deoxycytidine [PMID 17330099, 18649362]; 5-fluorouracil [PMID 16168113, 26544897, 34151400]; 6-chloro-2,3,4,9-tetrahydro-1H-carbazole-1-carboxamide [PMID 24726431]; 7-ketocholesterol [PMID 24650663]; ABT-737 [PMID 20038611]; AICA ribonucleotide [PMID 21906609]; ARV-825 [PMID 26051217]; Antrocin [PMID 36565974]; Arsenic Trioxide [PMID 12181429, 12480548, 12883267, 15493360, 16360329, 19695276 and 7 more]; Calcimycin [PMID 19139269]; Copper [PMID 20971185, 30911355]; Cryptotanshinone [PMID 26564229]; DDT [PMID 15603917]; Dasatinib [PMID 18550857]; Docetaxel [PMID 20404319, 27334972]; Glyphosate [PMID 19105591, 19539684, 31874349]; Gold [PMID 26551149]; ICI 118551 [PMID 18820136, 20054151, 34601065]; Immepip [PMID 17196553]; Isoangustone A [PMID 20229524]; KU-55933 [PMID 21616090, 26208482]; L-ascorbic acid [PMID 17301063, 17879260]; LY294002 [PMID 14688022]; Lithium [PMID 20799912].
CASP7 is affected by Lupiwighteone [PMID 31604113]; Metaproterenol [PMID 34601065]; Mitotane [PMID 23254310]; Muconic dialdehyde [PMID 34624356]; N(alpha)-methyl-L-tryptophan [PMID 31054353]; N-acetyl-L-cysteine [PMID 17136323, 19771260, 20594983, 21145380, 21843585, 22260869 and 14 more]; N-benzyloxycarbonyl-L-leucyl-L-leucyl-L-leucinal [PMID 19139269]; N-methyl-4-phenylpyridinium [PMID 24989254]; N-tosyl-L-phenylalanyl chloromethyl ketone [PMID 12821135]; NADP [PMID 22387748]; Nutlin-3 [PMID 22260869]; Pirbuterol [PMID 34601065]; Resveratrol [PMID 14749477, 17823925, 19738051, 19959636, 21205742, 21304978 and 7 more]; Riluzole [PMID 22700542]; S-(1,2-dichlorovinyl)-L-cysteine [PMID 29129777]; S-butyl-DL-homocysteine (S,R)-sulfoximine [PMID 20962031]; SB 203580 [PMID 15603917]; SC560 [PMID 16391822]; SKF 38393 [PMID 17136323]; Salinomycin [PMID 35914560]; Salmeterol xinafoate [PMID 34601065]; Sesamol [PMID 27270451]; T-2 toxin [PMID 19524637]; Tomentosin [PMID 30917517, 35988885]; Triptolide [PMID 21640813].
CASP7 is affected by U0126 [PMID 14688022, 21616090, 21843585, 25002221, 27539140]; Zilpaterol [PMID 34601065]; acetylleucyl-leucyl-norleucinal [PMID 29974605]; acetylsalicylic acid [PMID 15481331]; acrolein [PMID 15843039, 17196791, 17320762, 19596284, 32699268, 32845096]; acrylamide [PMID 32763439]; actinomycin D [PMID 16001973, 16492401, 17707539, 21496118]; albuterol [PMID 19363516, 34601065]; all-trans-retinoic acid [PMID 15894607, 16166294, 20349282, 33167477, 34742744]; alpha-mangostin [PMID 24480042]; alpha-pinene [PMID 32699268]; alpidem [PMID 22700542]; aminoguanidine [PMID 33930484]; amiodarone [PMID 23042730, 23135547]; amlodipine [PMID 16516327]; anthra[1,9-cd]pyrazol-6(2H)-one [PMID 21843585, 25078063, 27539140]; anthraquinone [PMID 19686834]; apigenin [PMID 15486995, 19647729]; arsenite(3-) [PMID 18316066, 22260869, 22387748, 26677073]; bafilomycin A1 [PMID 20371669, 25981168]; bambuterol [PMID 34601065]; belinostat [PMID 25537862]; bendamustine [PMID 12948851]; benzo[a]pyrene [PMID 22581694, 24239969, 27901495]; benzo[a]pyrene diol epoxide I [PMID 21983885].
CASP7 is affected by benzo[e]pyrene [PMID 18586875, 19899995, 19959636]; benzophenanthridine [PMID 23117580]; beta-carboline [PMID 35985368]; betulinic acid [PMID 22260869]; bicalutamide [PMID 28500234]; bis(2-chloroethyl) sulfide [PMID 12482751, 16935404, 20435105]; bis(2-ethylhexyl) phthalate [PMID 21864672]; bisphenol A [PMID 21277958, 31201698, 32488702, 34186270]; bisphenol F [PMID 28628672]; bitolterol [PMID 34601065]; bortezomib [PMID 16024631, 16617327, 16904634, 18342500, 18534018, 20022965 and 3 more]; brassinin [PMID 24747292]; brilliant green [PMID 26177467]; butylated hydroxyanisole [PMID 21843585]; cadmium atom [PMID 16478757, 18463101, 20600546, 31078004, 37300854]; cadmium dichloride [PMID 12160620, 16478757, 17943274, 19426795, 26026611]; cadmium molecular entity [PMID 25684395]; cadmium sulfide [PMID 27866839]; calcitriol [PMID 31628941]; camptothecin [PMID 22302033, 24726431, 30581319]; cannabidiol [PMID 30096889, 33244087, 34575494]; capsaicin [PMID 19139269, 19699254, 19855437, 19939880]; carboplatin [PMID 22302033]; casticin [PMID 27862857]; catechol [PMID 20347921].
CASP7 is affected by celecoxib [PMID 15572759, 18202791, 18485224]; ceramide [PMID 23495037, 25195822]; ceric oxide [PMID 22960666]; chalcones [PMID 30576621]; chelator [PMID 30911355]; chelerythrine [PMID 26124276]; chloroquine [PMID 25078063]; chondroitin sulfate [PMID 17879260]; chromium(6+) [PMID 15831465, 17301063]; cimetidine [PMID 17273750]; cisplatin [PMID 18483502, 20654585, 21216935, 21388661, 21420390, 21801448 and 1 more]; cladribine [PMID 12948851]; clenbuterol [PMID 34601065]; clobenpropit [PMID 17196553]; clofarabine [PMID 24924397, 25408576]; clomipramine [PMID 22700542]; clorprenaline [PMID 34601065]; clozapine [PMID 22700542]; cobalt dichloride [PMID 19376846, 22172632]; copper(II) chloride [PMID 21035945]; copper(II) sulfate [PMID 21765606]; coumarin [PMID 35688186]; crizotinib [PMID 23707608]; crocidolite asbestos [PMID 19783790]; crystal violet [PMID 26177467].
CASP7 is affected by cucurbitacin E [PMID 27106530]; cucurbitacin I [PMID 24858077]; curcumin [PMID 16023083, 16101141, 19373661, 31628941]; cycloheximide [PMID 12760867, 16166294]; cyclosporin A [PMID 20106945, 22700542]; cylindrospermopsin [PMID 23726867]; cypermethrin [PMID 27704156]; decabromodiphenyl ether [PMID 22485137]; deguelin [PMID 19139008]; deoxynivalenol [PMID 27757495]; dexamethasone [PMID 9032216, 28628672]; dexmedetomidine [PMID 18724006]; dihydrocapsaicin [PMID 19139269]; dihydromyricetin [PMID 27539140]; dioscin [PMID 29990575]; dipyridamole [PMID 22700542]; disodium selenite [PMID 16705456, 28161410]; disulfiram [PMID 17026967]; dopamine [PMID 17136323, 19410601]; doxorubicin [PMID 11502879, 15870702, 16001973, 16024631, 16168113, 16298333 and 9 more]; dronedarone [PMID 23135547]; edaravone [PMID 25684395]; ellipticine [PMID 21843585]; endosulfan [PMID 20361990]; equol [PMID 18973749].
CASP7 is affected by eriocitrin [PMID 34724282]; esculetin [PMID 31313495]; estrone [PMID 22700542]; etodolac [PMID 16046235]; etoposide [PMID 18056177, 20299546, 21801448, 22275372, 22302033, 26259609]; eugenol [PMID 30518369]; fenoterol [PMID 34601065]; fipronil [PMID 17084830]; fisetin [PMID 21216935]; flavanones [PMID 21616090]; flavonols [PMID 28235426]; flecainide [PMID 22700542]; flunitrazepam; fluoxetine [PMID 22700542]; fluvoxamine [PMID 22700542]; folic acid [PMID 30581319]; formononetin [PMID 34077701]; formoterol fumarate [PMID 34601065]; fucoxanthin [PMID 20594983]; gallic acid [PMID 24726691, 34408198]; geldanamycin [PMID 24998639]; genistein [PMID 19959636]; glutathione [PMID 24515801]; gold molecular entity [PMID 30096344]; gossypin [PMID 30536456].
CASP7 is affected by gossypol [PMID 19825521]; guanidines [PMID 23147571]; harman [PMID 35985368]; herbicide [PMID 19105591, 19539684, 22337346, 24719846]; hexadecanoic acid [PMID 22700542]; histamine [PMID 17196553]; homocysteine [PMID 21237187]; hyaluronic acid [PMID 17879260]; hydrogen peroxide [PMID 16249675, 19706323, 31313457, 34077701]; hydroquinone [PMID 19064679, 22960397, 28886972]; imipramine [PMID 22700542]; indacaterol [PMID 34601065]; indole-3-methanol [PMID 29992829]; indometacin [PMID 28628672]; iron(2+) sulfate (anhydrous) [PMID 17879260]; isoalantolactone [PMID 29800641]; isoprenaline [PMID 9875846, 11164953, 17136323, 18820136, 21177286, 21629661 and 2 more]; ivermectin [PMID 32959892]; labetalol [PMID 2567112]; lapatinib [PMID 37788138]; lipopolysaccharide [PMID 21844306]; lithium chloride [PMID 28886972]; loratadine [PMID 22700542]; luteolin [PMID 21074525]; mancozeb [PMID 22824503].
CASP7 is affected by maneb [PMID 22824503]; mebendazole [PMID 37473966]; memantine [PMID 19959636, 20347921]; menaquinone [PMID 29432837]; metformin [PMID 21388661, 21906609]; methcathinone [PMID 22303338]; methotrexate [PMID 18483502, 21678067, 24967384]; methoxyacetic acid [PMID 26006246]; methylcobalamin [PMID 21237187]; methylglyoxal [PMID 33930484]; mevalonic acid [PMID 20045437, 20427495]; microcystin-LR [PMID 36435412]; mitomycin C [PMID 12181741]; mitoxantrone [PMID 12948851, 22700542]; molybdenum atom [PMID 26391003]; monensin A [PMID 20799912]; mono(2-ethylhexyl) phthalate [PMID 23360888]; morin [PMID 24726691]; nefazodone [PMID 22700542]; nelfinavir [PMID 20105315]; nickel atom [PMID 24068677]; nickel dichloride [PMID 21828359, 22172632, 28552779]; niclosamide [PMID 26116531, 28500234]; nilotinib [PMID 23707608, 23883479]; nimetazepam.
CASP7 is affected by nimodipine [PMID 22700542]; nitrazepam; nitric oxide [PMID 10222263]; nitroprusside [PMID 15708893, 18311796, 22178905]; nortriptyline [PMID 22700542]; ochratoxin A [PMID 17316727, 25002221]; okadaic acid [PMID 19084044]; oligomycin [PMID 32368861]; omacetaxine mepesuccinate [PMID 31726078]; organometallic compound [PMID 24781711, 26391003]; oxidopamine [PMID 32167238]; ozone [PMID 32699268, 32845096, 35430440]; paclitaxel [PMID 14749477, 15753396, 16168113, 18058816, 22302033, 27664577 and 2 more]; palbociclib [PMID 22302033]; paracetamol [PMID 24912781]; paraquat [PMID 17324951, 18836921, 22678742, 24866057]; phenanthridone [PMID 29416738]; phentolamine [PMID 22700542]; platycodin D [PMID 27897231]; potassium chromate [PMID 25977998]; potassium dichromate [PMID 23718831, 37146930]; propafenone [PMID 22700542]; propranolol [PMID 22700542]; propylparaben [PMID 24481588]; pterostilbene [PMID 33930484].
CASP7 is affected by pyrimethamine [PMID 22700542]; quercetin [PMID 14688022, 14767529, 18787224, 19017364, 21138867, 24726691 and 2 more]; ractopamine [PMID 34601065]; raloxifene hydrochloride [PMID 14699072, 19059307]; razoxane [PMID 10487526]; reactive oxygen species [PMID 19464277]; remdesivir [PMID 35417658]; reproterol [PMID 34601065]; ribavirin [PMID 12760867]; rigosertib [PMID 19198627, 21812421, 24471873, 25316768]; risperidone [PMID 22700542]; rotenone [PMID 16402917, 32368861, 37473966]; rubimaillin [PMID 19716835]; rutin [PMID 24726691]; sappanchalcone [PMID 32590072]; serotonin [PMID 24650663]; sertraline [PMID 24865413]; sevoflurane [PMID 16678324]; silver molecular entity [PMID 30096344]; simvastatin [PMID 19253821, 20045437, 20427495]; sirolimus [PMID 15753396, 19373661]; sodium arsenite [PMID 12760830, 16447264, 17202112, 21642427, 25923732]; solasodine [PMID 37121296]; sorafenib [PMID 16109713, 17909059, 19770576, 20054642]; spironolactone [PMID 22700542].
CASP7 is affected by staurosporine [PMID 16402917, 18832097, 19352495, 19406941, 21864672, 24912781 and 3 more]; sulindac sulfide [PMID 20371263]; sunitinib [PMID 21906609, 31533062]; talmapimod [PMID 16617327]; tamoxifen [PMID 14699072, 18790785, 19059307]; temozolomide [PMID 26911376, 31758290]; terbutaline [PMID 1115162, 11164953, 12826277, 20054151, 34601065]; tert-butyl hydroperoxide [PMID 27050144]; thapsigargin [PMID 12198651, 16298333, 17559149, 19139269, 20022965]; thymoquinone [PMID 29981725, 31433961, 34627931]; ticlopidine [PMID 22700542]; titanium dioxide [PMID 19783790, 30126039]; topotecan [PMID 16516327]; trichostatin A [PMID 16904634, 24935251]; troglitazone [PMID 22700542]; tunicamycin [PMID 19139269]; ursodeoxycholic acid [PMID 21146893, 22178905]; usnic acid [PMID 25078063, 25870318]; valproic acid [PMID 23179753, 24935251, 25979313, 27188386, 32167238]; vanadium molecular entity [PMID 26391003]; vilanterol [PMID 34601065]; volatile organic compound [PMID 32699268]; vorinostat [PMID 15897598, 17330099]; wortmannin [PMID 25002221]; xanthohumol [PMID 15995977, 30240731].
CASP7 is affected by zileuton [PMID 22700542]; zinc pyrithione [PMID 20151177]; zoledronic acid [PMID 19825521, 20349282].
CASP7 is in a complex with HSPA5.